Curated lipid reactions of one Homo sapiens enzyme (SwissLipids):

1. Prostaglandin H2 => Prostaglandin D2 (RHEA:10601)
2. 1 2-glyceryl-prostaglandin H2 => 1 2-glyceryl-prostaglandin D2 (RHEA:51233)

Together, these records describe HPGDS (Hematopoietic prostaglandin D synthase, O60760), Homo sapiens.